Equation: ADP-alpha-D-glucose + D-glucose 6-phosphate = alpha,alpha-trehalose 6-phosphate + ADP + H(+)
Left side:
- ADP-alpha-D-glucose [ADP α-D-glucoside(2−)]: CHEBI:57498; formula C16H23N5O15P2, charge -2; SMILES Nc1ncnc2c1ncn2[C@@H]1O[C@H](COP(=O)([O-])OP(=O)([O-])O[C@H]2O[C@H](CO)[C@@H](O)[C@H](O)[C@H]2O)[C@@H](O)[C@H]1O
- D-glucose 6-phosphate [D-glucopyranose 6-phosphate(2−)]: CHEBI:61548; formula C6H11O9P, charge -2; SMILES O=P([O-])([O-])OC[C@H]1OC(O)[C@H](O)[C@@H](O)[C@@H]1O
Right side:
- alpha,alpha-trehalose 6-phosphate [α,α-trehalose 6-phosphate(2−)]: CHEBI:58429; formula C12H21O14P, charge -2; SMILES O=P([O-])([O-])OC[C@H]1O[C@H](O[C@H]2O[C@H](CO)[C@@H](O)[C@H](O)[C@H]2O)[C@H](O)[C@@H](O)[C@@H]1O
- ADP [ADP(3−)]: CHEBI:456216; formula C10H12N5O10P2, charge -3; SMILES Nc1ncnc2c1ncn2[C@@H]1O[C@H](COP(=O)([O-])OP(=O)([O-])[O-])[C@@H](O)[C@H]1O
- H(+) [hydron]: CHEBI:15378; formula H, charge 1; SMILES [H+]
Reaction SMILES (left to right): NC1=NC=NC2=C1N=CN2[C@@H]1O[C@H](COP(=O)([O-])OP(=O)([O-])O[C@H]2O[C@H](CO)[C@@H](O)[C@H](O)[C@H]2O)[C@@H](O)[C@H]1O.O=P([O-])([O-])OC[C@H]1OC(O)[C@H](O)[C@@H](O)[C@@H]1O>>O=P([O-])([O-])OC[C@H]1O[C@H](O[C@H]2O[C@H](CO)[C@@H](O)[C@H](O)[C@H]2O)[C@H](O)[C@@H](O)[C@@H]1O.NC1=NC=NC2=C1N=CN2[C@@H]1O[C@H](COP(=O)([O-])OP(=O)([O-])[O-])[C@@H](O)[C@H]1O.[H+]
Status: approved, chemically balanced.
Specific form of: a ribonucleoside 5'-diphosphate-alpha-D-glucose + D-glucose 6-phosphate = alpha,alpha-trehalose 6-phosphate + a ribonucleoside 5'-diphosphate + H(+) (RHEA:54132)

Enzymes curated in Swiss-Prot (16 proteins, 16 organisms):
- Mycobacterium tuberculosis (strain ATCC 25618 / H37Rv): otsA (P9WN11; experimental; PMID:12473104)
- Mycolicibacterium smegmatis (strain ATCC 700084 / mc(2)155) (Mycobacterium smegmatis): otsA (A0R4M9; experimental)
- Mycobacterium avium (strain 104): otsA (A0QAK7; by similarity)
- Mycobacterium bovis (strain ATCC BAA-935 / AF2122/97): otsA (Q7TWE1; by similarity)
- Mycobacterium bovis (strain BCG / Pasteur 1173P2): otsA (A1KPH5; by similarity)
- Mycobacterium leprae (strain TN): otsA (Q50167; by similarity)
- Mycobacterium marinum (strain ATCC BAA-535 / M): otsA (B2HHY2; by similarity)
- Mycobacterium sp. (strain JLS): otsA (A3Q6H9; by similarity)
- Mycobacterium sp. (strain KMS): otsA (A1UM30; by similarity)
- Mycobacterium sp. (strain MCS): otsA (Q1B321; by similarity)
- Mycobacterium tuberculosis (strain ATCC 25177 / H37Ra): otsA (A5U8G5; by similarity)
- Mycobacterium tuberculosis (strain CDC 1551 / Oshkosh): otsA (P9WN10; by similarity)
- Mycobacterium ulcerans (strain Agy99): otsA (A0PUT6; by similarity)
- Mycolicibacterium gilvum (strain PYR-GCK) (Mycobacterium gilvum (strain PYR-GCK)): otsA (A4T7Q6; by similarity)
- Mycolicibacterium paratuberculosis (strain ATCC BAA-968 / K-10) (Mycobacterium paratuberculosis): otsA (Q743L8; by similarity)
- Mycolicibacterium vanbaalenii (strain DSM 7251 / JCM 13017 / BCRC 16820 / KCTC 9966 / NRRL B-24157 / PYR-1) (Mycobacterium vanbaalenii): otsA (A1TFL3; by similarity)

Literature: PMID:25277548, PMID:12473104, PMID:9133641

Enzyme classification: EC 2.4.1.347, alpha,alpha-trehalose-phosphate synthase (ADP-forming)
Cross-references: MetaCyc RXN-761; KEGG R11783
Comment: Cited by: "Properties of a trehalose phosphate synthetase from Mycobacterium smegmatis. Activation of the enzyme by polynucleotides and other polyanions." Lapp D., Patterson B.W., Elbein A.D. J. Biol. Chem. 246:4567-4579(1971)
Rhea entry RHEA:53880.
